apple polyphenol extract
Drosophila melanogaster, Comparative Toxicogenomics Database, MeSH C526219

Effects on cell and tissue processes:
- apple polyphenol extract inhibits the reaction [Paraquat affects multicellular organismal locomotion] (PMID 23046578)
